NECTIN4 (Homo sapiens): relations recorded in Comparative Toxicogenomics Database
This database curates links between chemicals and genes. Its gene-to-gene pairs are inferred by rule, often only because both genes are linked to the same chemical, so the cited papers may not show a direct effect.

NECTIN4 has its expression controlled by NOG [PMID 27188386]; TGFB1 [PMID 30165855].
NECTIN4 is affected by (-)-demecolcine [PMID 23649840]; 17beta-estradiol [PMID 30165855, 31614463, 36828454]; 3-chloropropane-1,2-diol [PMID 35690182]; Arsenic [PMID 25304211]; CGP 52608 [PMID 28238834]; Lactic Acid [PMID 30851411]; Lasiocarpine [PMID 32234424, 35690182]; N(alpha)-methyl-L-tryptophan [PMID 31054353]; N-Nitrosopyrrolidine [PMID 32234424, 35690182]; O-methyleugenol [PMID 32234424, 35690182]; S-(1,2-dichlorovinyl)-L-cysteine [PMID 35811015]; acrylamide [PMID 30807115, 35690182]; aflatoxin B1 [PMID 20106945, 21632981, 21641981, 22100608, 27153756, 32234424 and 1 more]; aristolochic acid A [PMID 33212167]; benzo[a]pyrene [PMID 20106945, 21632981, 27901495, 31255691, 32234424, 35690182]; bisphenol A [PMID 25181051, 26364221, 36828454]; butanal [PMID 26079696]; calcitriol [PMID 26485663]; cisplatin [PMID 27392435]; clothianidin [PMID 35690182]; cyclosporin A [PMID 25562108]; dibenzo[a,l]pyrene [PMID 31255691]; dorsomorphin [PMID 27188386]; ethanol [PMID 35690182]; ethyl methanesulfonate [PMID 23649840].
NECTIN4 is affected by folic acid [PMID 24657277]; formaldehyde [PMID 23649840, 28937961]; gold molecular entity [PMID 34973136]; ivermectin [PMID 32959892]; kojic acid [PMID 16595896]; lipopolysaccharide [PMID 35811015]; mercury dibromide [PMID 26272509, 27188386]; methotrexate [PMID 24657277]; methyl methanesulfonate [PMID 23649840]; ouabain [PMID 28795476]; p-chloromercuribenzoic acid [PMID 26272509, 27188386]; paracetamol [PMID 22230336]; phenobarbital [PMID 19159669]; phenylmercury acetate [PMID 26272509, 27188386]; pirinixic acid [PMID 35690182]; propanal [PMID 26079696]; quercetin [PMID 21632981]; sodium arsenite [PMID 29301061]; urethane [PMID 28818685]; zearalenone [PMID 36828454].
NECTIN4 is in a complex with RORA.